Nicotinate-nucleotide pyrophosphorylase [carboxylating] (nadC, PA4524); also called Quinolinate phosphoribosyltransferase [decarboxylating], QAPRTase

Organism: Pseudomonas aeruginosa PAO1
General function: Involved in catalytic activity
Specific function: Involved in the catabolism of quinolinic acid (QA)

Metabolites:
Carbon dioxide; Hydrogen ion; Nicotinamide ribotide; Phosphoribosyl pyrophosphate; Pyrophosphate; Quinolinic acid

Gene Ontology:
Function: catalytic activity; nicotinate-nucleotide diphosphorylase (carboxylating) activity; transferase activity; transferase activity, transferring glycosyl groups; transferase activity, transferring pentosyl groups
Process: cellular metabolic process; coenzyme biosynthetic process; coenzyme metabolic process; cofactor metabolic process; metabolic process; NAD biosynthetic process; nicotinamide nucleotide biosynthetic process; pyridine nucleotide biosynthetic process